One subsystem of OptFlux repository model iCA1273, a genome-scale metabolic model of an organism that the file does not name: 20 reactions and 22 genes.

1. Alanyl tRNA synthetase, EC 6.1.1.7
   L Alanine + ATP + tRNA Ala R → L Alanyl tRNA Ala + AMP + Diphosphate  (cytosol)
   Genes: ECW_m2896

2. Arginyl tRNA synthetase, EC 6.1.1.19
   L Arginine + ATP + tRNA Arg R → AMP + L Arginyl tRNA Arg + Diphosphate  (cytosol)
   Genes: ECW_m2052

3. Asparaginyl tRNA synthetase, EC 6.1.1.22
   L Asparagine + ATP + tRNA Asn R → AMP + L Asparaginyl tRNA Asn + Diphosphate  (cytosol)
   Genes: ECW_m1040

4. Aspartyl tRNA synthetase, EC 6.1.1.12, 6.1.1.23
   L Aspartate + ATP + tRNA Asp R → AMP + L Aspartyl tRNA Asp + Diphosphate  (cytosol)
   Genes: ECW_m2042

5. Cysteinyl tRNA synthetase, EC 6.1.1.15, 6.1.1.16
   ATP + L Cysteine + tRNA Cys R → AMP + L Cysteinyl tRNA Cys + Diphosphate  (cytosol)
   Genes: ECW_m0597

6. Glutaminyl tRNA synthetase, EC 6.1.1.18
   ATP + L Glutamine + tRNA Gln R → AMP + L Glutaminyl tRNA Gln + Diphosphate  (cytosol)
   Genes: ECW_m0732

7. Glycyl tRNA synthetase, EC 6.1.1.14
   ATP + Glycine + tRNA Gly R → AMP + Glycyl tRNA Gly + Diphosphate  (cytosol)
   Genes: ECW_m3832 and ECW_m3833

8. Histidyl tRNA synthetase, EC 6.1.1.21
   ATP + L Histidine + tRNA His R → AMP + L Histidyl tRNA His + Diphosphate  (cytosol)
   Genes: ECW_m2738

9. Isoleucyl tRNA synthetase, EC 6.1.1.5
   ATP + L Isoleucine + tRNA Ile R → AMP + L Isoleucyl tRNA Ile + Diphosphate  (cytosol)
   Genes: ECW_m0025

10. Leucyl tRNA synthetase, EC 6.1.1.4
   ATP + L Leucine + tRNA Leu R → AMP + L Leucyl tRNA Leu + Diphosphate  (cytosol)
   Genes: ECW_m0696

11. Lysyl tRNA synthetase, EC 6.1.1.6
   ATP + L Lysine + tRNA Lys R → AMP + L Lysine tRNA Lys + Diphosphate  (cytosol)
   Genes: ECW_m4490 or ECW_m3143

12. Methionyl tRNA synthetase, EC 6.1.1.10
   ATP + L Methionine + tRNA Met R → AMP + L Methionyl tRNA Met + Diphosphate  (cytosol)
   Genes: ECW_m2316

13. Methionyl tRNA formyltransferase, EC 2.1.2.9
   10 Formyltetrahydrofolate + L Methionyl tRNA Met → N Formylmethionyl tRNA + H+ + 5 6 7 8 Tetrahydrofolate  (cytosol)
   Genes: ECW_m3555

14. Phenylalanyl tRNA synthetase, EC 6.1.1.20
   ATP + L Phenylalanine + tRNA Phe R → AMP + L Phenylalanyl tRNA Phe + Diphosphate  (cytosol)
   Genes: ECW_m1882 and ECW_m1883

15. Prolyl tRNA synthetase, EC 6.1.1.15
   ATP + L Proline + tRNA Pro R → AMP + Diphosphate + L Prolyl tRNA Pro  (cytosol)
   Genes: ECW_m0191

16. Seryl tRNA synthetase, EC 6.1.1.11
   ATP + L Serine + tRNA Ser R → AMP + Diphosphate + L Seryl tRNA Ser  (cytosol)
   Genes: ECW_m1003

17. Seryl tRNA synthetase selenocystein, EC 6.1.1.11
   ATP + L Serine + tRNA SeCys R → AMP + Diphosphate + L Seryl tRNA Sec  (cytosol)
   Genes: ECW_m1003

18. selenocysteine synthase, EC 2.9.1.1
   Selenophosphate + L Seryl tRNA Sec → H+ + Phosphate + L Selenocysteinyl tRNA Sec  (cytosol)
   Genes: ECW_m3866

19. Threonyl tRNA synthetase, EC 6.1.1.3
   ATP + L Threonine + tRNA Thr R → AMP + Diphosphate + L Threonyl tRNA Thr  (cytosol)
   Genes: ECW_m1888

20. Tryptophanyl tRNA synthetase, EC 6.1.1.2
   ATP + tRNA Trp R + L Tryptophan → AMP + Diphosphate + L Tryptophanyl tRNA Trp  (cytosol)
   Genes: ECW_m3639

Subsystem: tRNA Charging